# ADAMDEC1
Organism: Homo sapiens
Identifier: O15204
Protein name: ADAM DEC1

Regulation collected from pathway and interaction resources:
1. E2F4 (Transcription factor E2F4) regulates transcription of ADAMDEC1 [HTRIdb; PMID 17531812]

Intercellular roles and location: ecm, ecm regulator, extracellular, secreted